Compound: Norethynodrel
KEGG compound C14249

[Properties]
- Formula: C20H26O2
- Exact mass: 298.1933
- Mol weight: 298.42

[Comment]
- Same as: D05207

[Cross-references]
- CAS: 68-23-5
- PubChem: 7847059
- ChEBI: 34895
- J-GLOBAL: J4.857G
